Polyphenols modulate the HER2 pathway
Polyphenols as Promising Drugs against Main Breast Cancer Signatures. María Losada-Echeberría, et al. Antioxidants (Basel). 2017 Dec;6(4):88. PMC5745498, F3

Polyphenols modulate the HER2 pathway. The HER2 membrane receptor, when activated, dimerizes with other HER2 (homodimerization) or other HER family receptor (heterodimerization) and transduces proliferation signals to downstream pathways such as the Ras/Raf or PI3K/Akt routes. This activation also inhibits apoptotic signals and promote antiapoptotic mechanisms. In addition, HER2 expression can be modulated by FASN, and some polyphenols are able to modify this action by actuating on FASN activity and/or expression. Finally, Hsp90 chaperone is required for HER2 to be functional, and some polyphenols modify this interaction leading to HER2 degradation by proteasome.
